MNXR200684: xenobiotic:Na+ antiport

Reaction: Na(+) (MNXM27) [side 1] + a xenobiotic (MNXM96994) [side 2] = Na(+) (MNXM27) [side 2] + a xenobiotic (MNXM96994) [side 1]
Mass and charge balanced. Transport between compartments.
Compounds:
- Na(+) (MNXM27; chebi:29101), Na, charge 1, SMILES [Na+]
- a xenobiotic (MNXM96994; metacycM:Xenobiotic)

The same reaction in each source database:
- MetaCyc TRANS-RXN-1538 (xenobiotic:Na+ antiport): a xenobiotic [inside] + Na+ [outside] => a xenobiotic [outside] + Na+ [inside]
